1,4-dihydroxy-2-naphthoic acid
Mus musculus, Comparative Toxicogenomics Database, MeSH C024023

Interactions in context:
- 1,4-dihydroxy-2-naphthoic acid binds to and results in increased activity of AHR protein (PMID 27837168)
- [1,4-dihydroxy-2-naphthoic acid binds to and results in increased activity of AHR protein] which results in increased expression of CYP1A1 mRNA (PMID 27837168)
- [1,4-dihydroxy-2-naphthoic acid binds to and results in increased activity of AHR protein] which results in increased expression of CYP1B1 mRNA (PMID 27837168)
